Organism: Mus musculus
Source: CORUM
Purification: coimmunoprecipitation
Reference: PMID 12189167

Subunits (3):
- Sgcb (sarcoglycan, beta (dystrophin-associated glycoprotein)): Beta-sarcoglycan
- Sgcd (sarcoglycan, delta (dystrophin-associated glycoprotein)): Delta-sarcoglycan
- Sgcz (sarcoglycan zeta): Zeta-sarcoglycan

Complex: Smooth muscle sarcoglycan complex SGC, beta-delta-zeta
The authors demonstrate that zeta-sarcoglycan was found as a component of the vascular smooth muscle sarcoglycan complex. They propose that vasospasm, as it occurs in sarcoglycan-deficient muscle, may not be related to disruption of the vascular smooth muscle sarcoglycan complex.
Functions: smooth muscle contraction; smooth muscle tissue development; plasma membrane
